MNXR130318: phosphoribosylglycinamide formyltransferase 1

Reaction: N(2)-formyl-N(1)-(5-phospho-beta-D-ribosyl)glycinamide + 5,8-Dideazafolate = N(1)-(5-phospho-beta-D-ribosyl)glycinamide + 10-Formyl-5,8-dideazafolate
Not balanced or not checked.
Compounds:
- N(2)-formyl-N(1)-(5-phospho-beta-D-ribosyl)glycinamide (MNXM1094915; chebi:147286), C8H13N2O9P, charge -2, SMILES O=CNCC(=O)N[C@@H]1O[C@H](COP(=O)([O-])[O-])[C@@H](O)[C@H]1O
- 5,8-Dideazafolate (MNXM164334; sabiorkM:24712)
- N(1)-(5-phospho-beta-D-ribosyl)glycinamide (MNXM1104522; chebi:143788), C7H14N2O8P, charge -1, SMILES [NH3+]CC(=O)N[C@@H]1O[C@H](COP(=O)([O-])[O-])[C@@H](O)[C@H]1O
- 10-Formyl-5,8-dideazafolate (MNXM164046; sabiorkM:24773), C22H21N5O7, charge 0, SMILES N=C1N=C(O)C2=C(C=CC(CN(C=O)C3=CC=C(C(=O)N[C@@H](CCC(=O)O)C(=O)O)C=C3)=C2)N1
EC numbers: 2.1.2.2 (phosphoribosylglycinamide formyltransferase 1)

The same reaction in each source database:
- SABIO-RK 11219: 5'-Phosphoribosylglycinamide + 10-Formyl-5,8-dideazafolate = 5'-Phosphoribosyl-N-formylglycinamide + 5,8-Dideazafolate
